uracil degradation I (reductive)

Organism: Arabidopsis thaliana
Source: AraCyc PMN 17

Reaction steps:
1. uracil + NADPH + H+ <=> 5,6-dihydrouracil + NADP+ (EC 1.3.1.2; 1.3.1.2-RXN)
   enzyme: dihydropyrimidine dehydrogenase, encoded by AT3G17810; located in plastid; evidence: PMID 19413687. Note: Although the activity of this enzyme has not been characterized in vivo or in vitro, mutant analyses indicate the importance of this enzyme for uracil catabolism in Arabidopsis thaliana [PMID 19413687]. Similar enzymes from animals and humans that have an additional N-terminal domain work exclusively with NADPH. The true co-substrate(s) of PYD1 have not yet been identified and it could potentially use NADH as a reducing agent as well [PMID 19413687]. Moreover, the lack of DHPDH activity in vitro for PYD1 suggests that it may have a compulsory protein interaction partner that has not yet been discovered [PMID 19413687]. Mutants that lack a full-length functional copy of this gene have higher levels of uracil and decreased levels of CO2 production from C14-labeled uracil. However, pyd1 mutant plants can survive on uracil as their sole nitrogen source [PMID 19413687]. Interestingly, many transcripts related to de novo pyrimidine biosynthesis are up-regulated in pyd1 mutants, while several other transcripts related to pyrimidine metabolism are also altered, suggesting potentially complex modes of transcriptional control of these biochemical pathways [PMID 19413687]. PYD1 transcript levels rise in response to reduced nitrogen levels. This finding, as well as mutant growth responses indicate that the uracil degradation pathway may be important for releasing nitrogen stored in pyrimidines for general nitrogen metabolism under conditions of low nitrogren [PMID 19413687]. It is possible that PYD1 may also help to catalyze the reduction of thymine to dihydrothymine but this has not been backed up with experimental support to date [PMID 19413687].
2. H2O + 5,6-dihydrouracil <=> H+ + 3-ureidopropanoate (EC 3.5.2.2; DIHYDROPYRIMIDINASE-RXN)
   enzyme: allantoinase, encoded by AT4G04955
   enzyme: 5,6-dihydrouracil dihydropyrimidinase, encoded by PYD2 (AT5G12200); evidence: PMID 12626710, 19413687. Note: PYD2 from Arabidopsis can complement a pyd2 mutant in Saccharomyces kluyveri indicating that it has dihydropyrimidinase activity [PMID 12626710]. In addition, mutant analyses indicate the importance of this enzyme for uracil catabolism in Arabidopsis thaliana col [PMID 19413687]. Mutants that lack a full-length functional copy of this gene have higher levels of uracil and decreased levels of CO2 production from C14-labeled uracil. In addition, pyd2 mutant plants cannot survive on uracil as their sole nitrogen source [PMID 19413687] suggesting that this enzyme is required for uracil catabolism in Arabidopsis thaliana col. A PYD2-GFP fusion localizes to the secretory system in transformed Arabidopsis mesophyll cells [PMID 19413687]. Based on analyses of similar proteins from other species, it is likely that this enzyme functions in thymine degradation (reductive) and can also catalyze the addition of water to 5,6-dihydrothymine, leading to the production of 3-ureido-isobutyrate [PMID 19413687], but, this has not been verified in vivo or in vitro.
3. 3-ureidopropanoate + H2O + 2 H+ => β-alanine + ammonium + CO2 (EC 3.5.1.6; BETA-UREIDOPROPIONASE-RXN)
   enzyme: β-ureidopropionase, encoded by PYD3 (AT5G64370.1)

Genes (4): PYD1, ALN, PYD2, BETA-UP

Identifier: PWY-3982
Pathway class: β Alanine Biosynthesis; Uracil Degradation
Linked pathways: β-alanine -> phosphopantothenate biosynthesis I
References: PMID 19413687, 16540542, 4986615, 3553866, 1903745, 11759049, 3926948, 12670488, 10656811, 6117607, 3108250, 14705962, 12244448, 993199

Summary:
Supporting evidence for this pathway in Arabidopsis thaliana col: This pathway is on the list of Common Viridiplantae Pathways (CVP) generated for the COMET project, which includes pathways that are thought to be present in all or most Viridiplantae species including algae. All UPP pathways are automatically imported into databases regardless of Pathologic predictions. Summary from MetaCyc: General Background Pyrimidine nucleotides can be catabolized through three different pathways. The best characterized is the reductive pathway (this pathway and thymine degradation) in which the pyrimidine nucleotides are reduced to a β amino acid, CO2 and ammonia. The pathway is found in mammals, plants, some fungi and microorganisms [PMID 13428755, 13416173, 16655478, 16656066, 10656811]. The oxidative pathway (see uracil degradation II (oxidative)) is only found in a few bacterial species and has not been characterized nearly as well. In it uracil is converted to urea and malonate via barbiturate [PMID 12981104, 14955523]. A third pathway, known as the Rut pathway, was discovered much later in Escherichia coli and other bacteria (see uracil degradation III) [PMID 16540542]. That pathway starts by ring opening of the pyrimidine nucleotide, and forms 3-hydroxypropanoate from uracil, with concomitant production of CO2 and ammonia. About This Pathway The pathway is found in mammals, plants, some fungi and microorganisms. It has been observed in various microorganisms including Clostridium uracilicum [PMID 13416173, 13416174], Acidovorax facilis [PMID 4986615], Escherichia coli [PMID 3553866], Pseudomonas aeruginosa [PMID 1903745], Ralstonia pickettii [PMID 7710277], Pseudomonas stutzeri, Pseudomonas putida [PMID 11759049], Burkholderia cepacia, Salmonella enterica [PMID 3926948] and Brevibacillus agri [PMID 12670488], as well as the yeast Lachancea kluyveri [PMID 10656811] and mammalian tissues [PMID 12981074, 13428755]. The product of the pathway, β-alanine, is a central component of (R)-pantothenate and γ-butyrobetaine biosynthesis, and in mammals also functions as a neurotransmitter [PMID 6117607] and as a precursor for the biosynthesis of carnosine and anserine [PMID 3108250]. While in bacteria β-alanine biosynthesis usually occurs through the decarboxylation of L-aspartate (see β-alanine biosynthesis III), it is generally thought that the pyrimidine degradation pathway is the main route for the synthesis of β-alanine in mammals [PMID 14705962]. Radiotracer experiments in germinating grains of Triticum aestivum, whole plants of Limonium latifolium and potato tubers [PMID 12244448] showed that uracil is efficiently converted to β-alanine. Mutant analyses in Arabidopsis thaliana further support the existence of this pathway and indicate that it might be important for helping plants to reallocate nitrogen from pyrimidines into general nitrogen metabolism [PMID 19413687] The pathway proceeds in three sequential enzymatic steps. The first enzyme is (NADP)-dependent dihydropyrimidine dehydrogenase (EC 1.3.1.2), which catalyzes the reversible reduction of both uracil and thymine to 5,6-dihydrouracil and 5,6-dihydrothymine, respectively (see also the thymine degradation pathway). The second enzyme, dihydropyrimidinase (EC 3.5.2.2) performs reversible hydrolytic ring-opening of 5,6-dihydrouracil and 5,6-dihydrothymine to 3-ureidopropanoate and 3-(carbamoylamino)-2-methylpropanoate, respectively. Finally, MONOMER-15400 (EC 3.5.1.6) catalyzes the irreversible hydrolysis of 3-ureidopropanoate and 3-(carbamoylamino)-2-methylpropanoate to β-alanine and 3-amino-2-methylpropanoate, respectively, in a reaction that produces ammonium and carbon dioxide. This pathway has special importance in humans, since it is responsible for the degradation of 5-fluorouracil, an important anticancer drug. Patients with defects in the enzymes of this pathway show adverse response to treatment with this drug, including death [PMID 993199].
